Participants:
- chorismate [chorismate(2−)]: CHEBI:29748; formula C10H8O6, charge -2; SMILES C=C(O[C@@H]1C=C(C(=O)[O-])C=C[C@H]1O)C(=O)[O-]
- inosine: CHEBI:17596; formula C10H12N4O5, charge 0; SMILES OC[C@H]1O[C@@H](n2cnc3c(O)ncnc32)[C@H](O)[C@@H]1O
- phosphoenolpyruvate [phosphonatoenolpyruvate]: CHEBI:58702; formula C3H2O6P, charge -3; SMILES C=C(OP(=O)([O-])[O-])C(=O)[O-]
- futalosine [futalosinate]: CHEBI:58863; formula C19H17N4O7, charge -1; SMILES O=C([O-])c1cccc(C(=O)CC[C@H]2O[C@@H](n3cnc4c(=O)[nH]cnc43)[C@H](O)[C@@H]2O)c1
Reaction SMILES (left to right): C=C(O[C@@H]1C=C(C(=O)[O-])C=C[C@H]1O)C(=O)[O-].OC[C@H]1O[C@@H](N2C=NC3=C(O)N=CN=C32)[C@H](O)[C@@H]1O.C=C(OP(=O)([O-])[O-])C(=O)[O-]>>O=C([O-])C1=CC(C(=O)CC[C@H]2O[C@@H](N3/C=N\C4=C3N=CNC4=O)[C@H](O)[C@@H]2O)=CC=C1
Status: preliminary, not balanced.

Literature: PMID:21489995, PMID:21098241

These participants make up RHEA:33095: chorismate + inosine + phosphoenolpyruvate = futalosine
Comment: This preliminary reaction is in a modified futalosine pathway for menaquinone biosynthesis
